PDZRN3-AS1 (Homo sapiens): relations recorded in Comparative Toxicogenomics Database

PDZRN3-AS1 is affected by triclosan [PMID 30510588].